luteolin
Type: natural product

Targets:
TAS2R14 [TAS2R14] (agonist; pEC50 5.2; human; PMID 24117141)
TAS2R39 [TAS2R39] (agonist; pEC50 5.1; human; PMID 24117141)
 (pIC50 5.0; plasmodium falciparum 3d7; [3H]-hypoxanthine incorporation; PMID 18710482)
 (pIC50 4.9; plasmodium falciparum 7g8; [3H]-hypoxanthine incorporation; PMID 18710482)